EC 3.4.21.6: coagulation factor Xa (BRENDA) (part 1 of 18)
Reaction: selective cleavage of Arg-/-Thr and then Arg-/-Ile bonds in prothrombin to form thrombin
Class: Hydrolases > Acting on peptide bonds (peptidases) > Serine endopeptidases
Synonyms: More, blood-coagulation factor X, activated, autoprothrombin C, thrombokinase, activated blood-coagulation factor X, thromboplastin, thromboplastin, plasma, coagulation factor Xa, factor Xa, plasma thromboplastin, prothrombase, prothrombinase, activated factor X, activated Stuart-Prower factor, Stuart factor, Trocarin prothrombin activator, VAP, Virus activating protease, prothrombin activator, FXa, clotting factor Xa, blood coagulation factor Xa, coagulation factor X, factor X, Xa, fX, Fgl2 protein, hXa, blood coagulation factor X, f.Xa, procoagulant factor X, trocarin, oscutarin, FXaalpha/beta

Protein:
- Bos taurus, Homo sapiens, Camelus bactrianus, Oryctolagus cuniculus, Rattus norvegicus, Sus scrofa, Mammalia, Mus musculus, Macaca fascicularis, Canis lupus familiaris, Pseudonaja textilis [Robinson 1980, Jesty 1976, Elmore 1973, Radcliff 1972, Morita 1974, Owen 1974, Fujikawa 1972, Franssen 1997, Pryzdial 1996, Mao 1998, Krishnaswamy 1994, Waxman 4962, Scarborough 1998, Liang 2003, Rezaie 2000, Monnaie 2000, Kalafatis 2002, Manithody 2002, Banerjee 2002b, O'Brien 2003, Rezaie 2001, Sperl 2000, Mueller 2002, Majumder 2003, Nishida 2001]
- further papers [Ibrahim 2001, Oliva 2003, Leadley 2001a, Gould 2003, Leadley 2001b, Erb 2002, Heran 2000, Hayashi 2001, Ludeman 2003, Chopin 2000, Srivastava 2002, Bianchini 2002, Buddai 2002, Harrison 2002, Kalafatis 2003, Brufatto 2003, Verner 2001, Pinto 2001, Choi-Sledeski 2003, Li 2000, Lorentsen 2003, Pejler 2000, Chu 2001, Chu 2000, Gould 2005]
- further papers [Boskovic 2004, Bianchini 2004, Orcutt 2004, Willardsen 2004, Whinna 2004, Ieko 2004, Tanaka 2005, Dennis 2004, Shinagawa 2007, Daubie 2006, Fevig 2006, Pinto 2006, Nagata 2007, Smallheer 2008, Silva 2006, Panteleev 2006, Borensztajn 2007, Norstrom 2006, Izaguirre 2007, Gould 2006, Calatzis 2008, Fiore 2009, Yang 2008, Barhoover 2008, Sun 2009]
- further papers [Joo 2009, Qiao 2008, Nagata 2008, Qiao 2009, Imaeda 2008a, Nagata 2009, Chattopadhyay 2009, Coggin 2008, Majumder 2008, Lapikova 2008, Noguchi 2008, Noguchi 2009, Bhattacharjee 2008, Abel 2008, Hsu 2008, Toso 2008, Steen 2008, Huang 2008, Kamath 2008, Yegneswaran 2008, Izaguirre 2009, Abboud 2008, Rohde 2008, Imaeda 2008b, Furugohri 2008]
- further papers [Wong 2008a, Mueller 2008, Wong 2008b, Bukys 2008, Borensztajn 2009, Borensztajn 2008, Rauch 2010, Batista 2010, Perzborn 2010, Quan 2010, Zikria 2009, Lang 2009, Weinz 2009, Wang 2010, de Candia 2009a, Gan 2009, Gettins 2009, Perzborn 2009, Imberti 2009, Bradford 2010, Buddai 2010, Gomes 2010, Steffel 2009, de Candia 2009b, Chandrasekaran 2009]

References:
[Robinson 1980] Robinson, D.J.; Furie, B.; Furie, B.C.; Bing, D.H. Active site of bovine factor Xa. Characterization using substituted benzamidines as competitive inhibitors and affinity-labeling reagents (1980), J. Biol. Chem., 255, 2014-2021.
[Jesty 1976] Jesty, J.; Nemerson, Y. The activation of bovine coagulation factor X (1976), Methods Enzymol., 45, 95-107.
[Elmore 1973] Elmore, D.T. The enzymic properties of thrombin and factor Xa (1973), Biochem. Soc. Trans., 1, 1191-1194.
[Radcliff 1972] Radcliff, R.D.; Barton, P.G. The purification and properties of activated factor X. Bovine factor X activated with Russell s viper venom (1972), J. Biol. Chem., 247, 7735-7742.
[Morita 1974] Morita, T.; Nishibe, H.; Iwanaga, S.; Sukumi, T. Chemical characterization of fragments produced in the conversion of bovine prothrombin to thrombin by activated factor X (1974), FEBS Lett., 38, 345-350.
[Owen 1974] Owen, W.G.; Esmon, C.T.; Jackson, C.M. The conversion of prothrombin to thrombin. I. Characterization of the reaction products formed during the activation of bovine prothrombin (1974), J. Biol. Chem., 249, 594-605.
[Fujikawa 1972] Fujikawa, K.; Legaz, M.E.; Davie, E.W. Bovine factor X 1 (Stuart factor). Mechanism of activation by protein from Russell s viper venom (1972), Biochemistry, 11, 4892-4899.
[Franssen 1997] Franssen, J.; Salemink, I.; Willems, G.M.; Wun, T.C.; Hemker, H.C.; Lindhout, T. Prothrombinase is protected from inactivation by tissue factor pathway inhibitor: competition between prothrombin and inhibitor (1997), Biochem. J., 323, 33-37.
[Pryzdial 1996] Pryzdial, E.L.G.; Kessler, G.E. Kinetics of blood coagulation factor Xaalpha autoproteolytic conversion to factor Xabeta. Effect on inhibition by antithrombin, prothrombinase assembly, and enzyme activity (1996), J. Biol. Chem., 271, 16621-16626.
[Mao 1998] Mao, S.S.; Przysiecki, C.T.; Krueger, J.A.; Cooper, C.M.; Lewis, S.D.; Joyce, J.; Lellis, C.; Garsky, V.M.; Sardana, M.; Shafer, J.A. Selective inhibition of factor Xa in the prothrombinase complex by the carboxyl-terminal domain of antistasin (1998), J. Biol. Chem., 273, 30086-30091.
[Krishnaswamy 1994] Krishnaswamy, S.; Vlasuk, G.P.; Bergum, P.W. Assembly of the prothrombinase complex enhances the inhibition of bovine factor Xa by tick anticoagulant peptide (1994), Biochemistry, 33, 7897-7907.
[Waxman 4962] Waxman, L.; Smith, D.E.; Arcuri, K.E.; Vlasuk, G.P. Tick anticoagulant peptide (TAP) is a novel inhibitor of blood coagulation factor Xa [published erratum appears in Science 1990 Jun 22;248(4962):1473 (1990), Science, 248, 593-596.
[Scarborough 1998] Scarborough, R.M. Coagulation factor Xa: the prothrombinase complex as an emerging therapeutic target for small molecule inhibitors (1998), J. Enzyme Inhib., 14, 15-25.
[Liang 2003] Liang, A.M.; Light, D.R.; Kochanny, M.; Rumennik, G.; Trinh, L.; Lentz, D.; Post, J.; Morser, J.; Snider, M. Discovery and characterization of a potent and selective non-amidine inhibitor of human factor Xa (2003), Biochem. Pharmacol., 65, 1407-1418.
[Rezaie 2000] Rezaie, A.R.; He, X. Sodium binding site of factor Xa: role of sodium in the prothrombinase complex (2000), Biochemistry, 39, 1817-1825.
[Monnaie 2000] Monnaie, D.; Arosio, D.; Griffon, N.; Rose, T.; Rezaie, A.R.; Di Cera, E. Identification of a binding site for quaternary amines in factor Xa (2000), Biochemistry, 39, 5349-5354.
[Kalafatis 2002] Kalafatis, M.; Beck, D.O. Identification of a binding site for blood coagulation factor Xa on the heavy chain of factor Va. Amino acid residues 323-331 of factor V represent an interactive site for activated factor X (2002), Biochemistry, 41, 12715-12728.
[Manithody 2002] Manithody, C.; Yang, L.; Rezaie, A.R. Role of basic residues of the autolysis loop in the catalytic function of factor Xa (2002), Biochemistry, 41, 6780-6788.
[Banerjee 2002b] Banerjee, M.; Majumder, R.; Weinreb, G.; Wang, J.; Lentz, B.R. role of procoagulant lipids in human prothrombin activation. 2. Soluble phosphatidylserine upregulates and directs factor Xa to appropriate peptide bonds in prothrombin (2002), Biochemistry, 41, 950-957.
[O'Brien 2003] O'Brien, L.A.; Stafford, A.R.; Fredenburgh, J.C.; Weitz, J.I. Glycosaminoglycans bind factor Xa in a Ca2+-dependent fashion and modulate its catalytic activity (2003), Biochemistry, 42, 13091-13098.
[Rezaie 2001] Rezaie, A.R.; Yang, L. Probing the molecular basis of factor Xa specificity by mutagenesis of the serpin, antithrombin (2001), Biochim. Biophys. Acta, 1528, 167-176.
[Sperl 2000] Sperl, S.; Bergner, A.; Sturzebecher, J.; Magdolen, V.; Bode, W.; Moroder, L. Urethanyl-3-amidinophenylalanine derivatives as inhibitors of factor Xa. X-ray crystal structure of a trypsin/inhibitor complex and modeling studies (2000), Biol. Chem., 381, 321-329.
[Mueller 2002] Mueller, M.M.; Sperl, S.; Sturzebecher, J.; Bode, W.; Moroder, L. (R)-3-amidinophenylalanine-derived inhibitors of factor Xa with a novel active-site binding mode (2002), Biol. Chem., 383, 1185-1191.
[Majumder 2003] Majumder, R.; Wang, J.; Lentz, B.R. Effects of water-soluble phosphatidylserine on bovine factor Xa: functional and structural changes plus dimerization (2003), Biophys. J., 84, 1238-1251.
[Nishida 2001] Nishida, H.; Miyazaki, Y.; Kitamura, Y.; Ohashi, M.; Matsusue, T.; Okamoto, A.; Hosaka, Y.; Ohnishi, S.; Mochizuki, H. Synthesis and evaluation of 1-arylsulfonyl-3-piperazinone derivatives as factor Xa inhibitor (2001), Chem. Pharm. Bull., 49, 1237-1244.
[Ibrahim 2001] Ibrahim, M.A.; Ghazy, A.H.M.; Maharem, T.M.; Khalil, M.I. Factor Xa (FXa) inhibitor from the nymphs of the camel tick Hyalomma dromedarii (2001), Comp. Biochem. Physiol. B, 130B, 501-512.
[Oliva 2003] Oliva, M.L.V.; Andrade, S.A.; Juliano, M.A.; Sallai, R.C.; Torquato, R.J.; Sampaio, M.U.; Pott, V.J.; Sampaio, C.A.M. Kinetic characterization of factor Xa binding using a quenched fluorescent substrate based on the reactive site of factor Xa inhibitor from Bauhinia ungulata seeds (2003), Curr. Med. Chem., 10, 1085-1093.
[Leadley 2001a] Leadley, R.J., Jr.; Chi, L.; Porcari, A.R. Non-hemostatic activity of coagulation factor Xa: potential implications for various diseases (2001), Curr. Opin. Pharmacol., 1, 169-175.
[Gould 2003] Gould, W.R.; Leadley, R.J. Recent advances in the discovery and development of direct coagulation factor Xa inhibitors (2003), Curr. Pharm. Des., 9, 2337-2347.
[Leadley 2001b] Leadley, R.J., Jr. Coagulation factor Xa inhibition: biological background and rationale (2001), Curr. Top. Med. Chem., 1, 151-159.
[Erb 2002] Erb, E.M.; Stenflo, J.; Drakenberg, T. Interaction of bovine coagulation factor X and its glutamic-acid-containing fragments with phospholipid membranes. A surface plasmon resonance study (2002), Eur. J. Biochem., 269, 3041-3046.
[Heran 2000] Heran, C.; Morgan, S.; Kasiewski, C.; Bostwick, J.; Bentley, R.; Klein, S.; Chu, V.; Brown, K.; Colussi, D.; Czekaj, M.; Perrone, M.; Leadley, R. Antithrombotic efficacy of RPR208566, a novel factor Xa inhibitor, in a rat model of carotid artery thrombosis (2000), Eur. J. Pharmacol., 389, 201-207.
[Hayashi 2001] Hayashi, M.; Matsuo, A.; Nakamoto, H.; Aisaka, K. Antithrombotic effects of a synthetic inhibitor of activated factor X, JTV-803, in animals (2001), Eur. J. Pharmacol., 412, 61-66.
[Ludeman 2003] Ludeman, J.P.; Pike, R.N.; Bromfield, K.M.; Duggan, P.J.; Cianci, J.; Le Bonniec, B.; Whisstock, J.C.; Bottomley, S.P. Determination of the P'1, P'2 and P'3 subsite-specificity of factor Xa (2003), Int. J. Biochem. Cell Biol., 35, 221-225.
[Chopin 2000] Chopin, V.; Salzet, M.; Baert, J.L.; Vandenbulcke, F.; Sautiere, P.E.; Kerckaert, J.P.; Malecha, J. Therostasin, a novel clotting factor Xa inhibitor from the rhynchobdellid leech, Theromyzon tessulatum (2000), J. Biol. Chem., 275, 32701-32707.
[Srivastava 2002] Srivastava, A.; Wang, J.; Majumder, R.; Rezaie, A.R.; Stenflo, J.; Esmon, C.T.; Lentz, B.R. Localization of phosphatidylserine binding sites to structural domains of factor Xa (2002), J. Biol. Chem., 277, 1855-1863.
[Bianchini 2002] Bianchini, E.P.; Louvain, V.B.; Marque, P.E.; Juliano, M.A.; Juliano, L.; Le Bonniec, B.F. Mapping of the catalytic groove preferences of factor Xa reveals an inadequate selectivity for its macromolecule substrates (2002), J. Biol. Chem., 277, 20527-20534.
[Buddai 2002] Buddai, S.K.; Toulokhonova, L.; Bergum, P.W.; Vlasuk, G.P.; Krishnaswamy, S. Nematode anticoagulant protein c2 reveals a site on factor Xa that is important for macromolecular substrate binding to human prothrombinase (2002), J. Biol. Chem., 277, 26689-26698.
[Harrison 2002] Harrison, L.M.; Nerlinger, A.; Bungiro, R.D.; Cordova, J.L.; Kuzmic, P.; Cappello, M. Molecular characterization of Ancylostoma inhibitors of coagulation factor Xa. Hookworm anticoagulant activity in vitro predicts parasite bloodfeeding in vivo (2002), J. Biol. Chem., 277, 6223-6229.
[Kalafatis 2003] Kalafatis, M.; Beck, D.O.; Mann, K.G. Structural requirements for expression of factor Va activity (2003), J. Biol. Chem., 278, 33550-33561.
[Brufatto 2003] Brufatto, N.; Nesheim, M.E. Analysis of the kinetics of prothrombin activation and evidence that two equilibrating forms of prothrombinase are involved in the process (2003), J. Biol. Chem., 278, 6755-6764.
[Verner 2001] Verner, E.; Katz, B.A.; Spencer, J.R.; Allen, D.; Hataye, J.; Hruzewicz, W.; Hui, H.C.; Kolesnikov, A.; Li, Y.; Luong, C.; Martelli, A.; Radika, K.; Rai, R.; She, M.; Shrader, W.; Sprengeler, P.A.; Trapp, S.; Wang, J.; Young, W.B.; Mackman, R.L. Development of serine protease inhibitors displaying a multicentered short 2.3 ANG hydrogen bond binding mode: inhibitors of urokinase-type plasminogen activator and factor Xa (2001), J. Med. Chem., 44, 2753-2771.
[Pinto 2001] Pinto, D.J.; Orwat, M.J.; Wang, S.; Fevig, J.M.; Quan, M.L.; Amparo, E.; Cacciola, J.; Rossi, K.A.; Alexander, R.S.; Smallwood, A.M.; Luettgen, J.M.; Liang, L.; Aungst, B.J.; Wright, M.R.; Knabb, R.M.; Wong, P.C.; Wexler, R.R.; Lam, P.Y. Discovery of 1-[3-(aminomethyl)phenyl]-N-3-fluoro-[2'-(methylsulfonyl)-[1,1'-biphenyl]-4 -yl]-3-(trifluoromethyl)-1H-pyrazole-5-carboxamide (DPC423), a highly potent, selective, and orally bioavailable inhibitor of blood coagulation factor Xa (2001), J. Med. Chem., 44, 566-578.
[Choi-Sledeski 2003] Choi-Sledeski, Y.M.; Kearney, R.; Poli, G.; Pauls, H.; Gardner, C.; Gong, Y.; Becker, M.; Davis, R.; Spada, A.; Liang, G.; Chu, V.; Brown, K.; Collussi, D.; Leadley, R.Jr.; Rebello, S.; Moxey, P.; Morgan, S.; Bentley, R.; Kasiewski, C.; Maignan, S.; Guilloteau, J.P.; Mikol, V. Discovery of an orally efficacious inhibitor of coagulation factor Xa which incorporates a neutral P1 ligand (2003), J. Med. Chem., 46, 681-684.
[Li 2000] Li, Y.; Spencer, F.A.; Ball, S.; Becker, R.C. Inhibition of platelet-dependent prothrombinase activity and thrombin generation by glycoprotein IIb/IIIa receptor-directed antagonists: potential contributing mechanism of benefit in acute coronary syndromes (2000), J. Thromb. Thrombolysis, 10, 69-76.
[Lorentsen 2003] Lorentsen, R.H.; Moller, C.H.; Etzerodt, M.; Thogersen, H.C.; Holtet, T.L. Substrate turnover and inhibitor binding as selection parameters in directed evolution of blood coagulation factor Xa (2003), Org. Biomol. Chem., 1, 1657-1663.
[Pejler 2000] Pejler, G.; Lunderius, C.; Tomasini-Johansson, B. Macrophages synthesize factor X and secrete factor X/Xa-containing prothrombinase activity into the surrounding medium (2000), Thromb. Haemost., 84, 429-435.
[Chu 2001] Chu, V.; Brown, K.; Colussi, D.; Gao, J.; Bostwick, J.; Kasiewski, C.; Bentley, R.; Morgan, S.; Guertin, K.; Pauls, H.W.; Gong, Y.; Zulli, A.; Perrone, M.H.; Dunwiddie, C.T.; Leadley, R.J. Pharmacological characterization of a novel factor Xa inhibitor, FXV673 (2001), Thromb. Res., 103, 309-324.
[Chu 2000] Chu, V.; Brown, K.; Colussi, D.; Choi, Y.M.; Green, D.; Pauls, H.W.; Spada, A.P.; Perrone, M.H.; Leadley, R.J.; Dunwiddie, C.T. In vitro characterization of a novel factor Xa inhibitor, RPR 130737 (2000), Thromb. Res., 99, 71-82.
[Gould 2005] Gould, W.R.; Cladera, E.; Harris, M.S.; Zhang, E.; Narasimhan, L.; Thorn, J.M.; Leadley, R.J. Co-crystal structure and inhibition of factor Xa by PD0313052 identifies structurally stabilized active site residues of factor Xa and prothrombinase (2005), Biochemistry, 44, 9280-9289.
[Boskovic 2004] Boskovic, D.S.; Troxler, T.; Krishnaswamy, S. Active site-independent recognition of substrates and product by bovine prothrombinase: a fluorescence resonance energy transfer study (2004), J. Biol. Chem., 279, 20786-20793.
[Bianchini 2004] Bianchini, E.P.; Pike, R.N.; Le Bonniec, B.F. The elusive role of the potential factor X cation-binding exosite-1 in substrate and inhibitor interactions (2004), J. Biol. Chem., 279, 3671-3679.
[Orcutt 2004] Orcutt, S.J.; Krishnaswamy, S. Binding of substrate in two conformations to human prothrombinase drives consecutive cleavage at two sites in prothrombin (2004), J. Biol. Chem., 279, 54927-54936.
[Willardsen 2004] Willardsen, J.A.; Dudley, D.A.; Cody, W.L.; Chi, L.; McClanahan, T.B.; Mertz, T.E.; Potoczak, R.E.; Narasimhan, L.S.; Holland, D.R.; Rapundalo, S.T.; Edmunds, J.J. Design, synthesis, and biological activity of potent and selective inhibitors of blood coagulation factor Xa (2004), J. Med. Chem., 47, 4089-4099.
[Whinna 2004] Whinna, H.C.; Lesesky, E.B.; Monroe, D.M.; High, K.A.; Larson, P.J.; Church, F.C. Role of the gamma-carboxyglutamic acid domain of activated factor X in the presence of calcium during inhibition by antithrombin-heparin (2004), J. Thromb. Haemost., 2, 1127-1134.
[Ieko 2004] Ieko, M.; Tarumi, T.; Takeda, M.; Naito, S.; Nakabayashi, T.; Koike, T. Synthetic selective inhibitors of coagulation factor Xa strongly inhibit thrombin generation without affecting initial thrombin forming time necessary for platelet activation in hemostasis (2004), J. Thromb. Haemost., 2, 612-618.
[Tanaka 2005] Tanaka, M.; Arai, H.; Liu, N.; Nogaki, F.; Nomura, K.; Kasuno, K.; Oida, E.; Kita, T.; Ono, T. Role of coagulation factor Xa and protease-activated receptor 2 in human mesangial cell proliferation (2005), Kidney Int., 67, 2123-2133.
[Dennis 2004] Dennis, M.W.; Downey, C.; Brufatto, N.; Nesheim, M.E.; Stevenson, K.; Toh, C.H. Prothrombinase enhancement through quantitative and qualitative changes affecting very low density lipoprotein in complex with C-reactive protein (2004), Thromb. Haemost., 91, 522-530.
[Shinagawa 2007] Shinagawa, K.; Martin, J.A.; Ploplis, V.A.; Castellino, F.J. Coagulation factor Xa modulates airway remodeling in a murine model of asthma (2007), Am. J. Respir. Crit. Care Med., 175, 136-143.
[Daubie 2006] Daubie, V.; Cauwenberghs, S.; Senden, N.H.; Pochet, R.; Lindhout, T.; Buurman, W.A.; Heemskerk, J.W. Factor Xa and thrombin evoke additive calcium and proinflammatory responses in endothelial cells subjected to coagulation (2006), Biochim. Biophys. Acta, 1763, 860-869.
[Fevig 2006] Fevig, J.M.; Cacciola, J.; Buriak, J.; Rossi, K.A.; Knabb, R.M.; Luettgen, J.M.; Wong, P.C.; Bai, S.A.; Wexler, R.R.; Lam, P.Y. Preparation of 1-(4-methoxyphenyl)-1H-pyrazolo[4,3-d]pyrimidin-7(6H)-ones as potent, selective and bioavailable inhibitors of coagulation factor Xa (2006), Bioorg. Med. Chem. Lett., 16, 3755-3760.
[Pinto 2006] Pinto, D.J.; Galemmo, R.A.; Quan, M.L.; Orwat, M.J.; Clark, C.; Li, R.; Wells, B.; Woerner, F.; Alexander, R.S.; Rossi, K.A.; Smallwood, A.; Wong, P.C.; Luettgen, J.M.; Rendina, A.R.; Knabb, R.M.; He, K.; Wexler, R.R.; Lam, P.Y. Discovery of potent, efficacious, and orally bioavailable inhibitors of blood coagulation factor Xa with neutral P1 moieties (2006), Bioorg. Med. Chem. Lett., 16, 5584-5589.
[Nagata 2007] Nagata, T.; Yoshino, T.; Haginoya, N.; Yoshikawa, K.; Isobe, Y.; Furugohri, T.; Kanno, H. Cycloalkanediamine derivatives as novel blood coagulation factor Xa inhibitors (2007), Bioorg. Med. Chem. Lett., 17, 4683-4688.
[Smallheer 2008] Smallheer, J.M.; Wang, S.; Laws, M.L.; Nakajima, S.; Hu, Z.; Han, W.; Jacobson, I.; Luettgen, J.M.; Rossi, K.A.; Rendina, A.R.; Knabb, R.M.; Wexler, R.R.; Lam, P.Y.; Quan, M.L. Sulfonamidolactam inhibitors of coagulation factor Xa (2008), Bioorg. Med. Chem. Lett., 18, 2428-2433.
[Silva 2006] Silva, F.P.; Antunes, O.A.; de Alencastro, R.B.; De Simone, S.G. The Na+ binding channel of human coagulation proteases: Novel insights on the structure and allosteric modulation revealed by molecular surface analysis (2006), Biophys. Chem., 119, 282-294.
[Panteleev 2006] Panteleev, M.A.; Ovanesov, M.V.; Kireev, D.A.; Shibeko, A.M.; Sinauridze, E.I.; Ananyeva, N.M.; Butylin, A.A.; Saenko, E.L.; Ataullakhanov, F.I. Spatial propagation and localization of blood coagulation are regulated by intrinsic and protein C pathways, respectively (2006), Biophys. J., 90, 1489-1500.
[Borensztajn 2007] Borensztajn, K.S.; Bijlsma, M.F.; Groot, A.P.; Brueggemann, L.W.; Versteeg, H.H.; Reitsma, P.H.; Peppelenbosch, M.P.; Spek, C.A. Coagulation factor Xa drives tumor cells into apoptosis through BH3-only protein Bim up-regulation (2007), Exp. Cell Res., 313, 2622-2633.
[Norstrom 2006] Norstrom, E.A.; Tran, S.; Steen, M.; Dahlbaeck, B. Effects of factor Xa and protein S on the individual activated protein C-mediated cleavages of coagulation factor Va (2006), J. Biol. Chem., 281, 31486-31494.
[Izaguirre 2007] Izaguirre, G.; Swanson, R.; Raja, S.M.; Rezaie, A.R.; Olson, S.T. Mechanism by which exosites promote the inhibition of blood coagulation proteases by heparin-activated antithrombin (2007), J. Biol. Chem., 282, 33609-33622.
[Gould 2006] Gould, W.R.; McClanahan, T.B.; Welch, K.M.; Baxi, S.M.; Saiya-Cork, K.; Chi, L.; Johnson, T.R.; Leadley, R.J. Inhibitors of blood coagulation factors Xa and IIa synergize to reduce thrombus weight and thrombin generation in vivo and in vitro (2006), J. Thromb. Haemost., 4, 834-841.
[Calatzis 2008] Calatzis, A.; Peetz, D.; Haas, S.; Spannagl, M.; Rudin, K.; Wilmer, M. Prothrombinase-induced clotting time assay for determination of the anticoagulant effects of unfractionated and low-molecular-weight heparins, fondaparinux, and thrombin inhibitors (2008), Am. J. Clin. Pathol., 130, 446-454.
[Fiore 2009] Fiore, M.M.; Mackie, I.J. Dual effect of platelet factor 4 on the activities of factor Xa (2009), Biochem. Biophys. Res. Commun., 379, 1072-1075.
[Yang 2008] Yang, L.; Manithody, C.; Qureshi, S.H.; Rezaie, A.R. Factor Va alters the conformation of the Na+-binding loop of factor Xa in the prothrombinase complex (2008), Biochemistry, 47, 5976-5985.
[Barhoover 2008] Barhoover, M.A.; Orban, T.; Beck, D.O.; Bukys, M.A.; Kalafatis, M. Contribution of amino acid region 334-335 from factor Va heavy chain to the catalytic efficiency of prothrombinase (2008), Biochemistry, 47, 6840-6850.
[Sun 2009] Sun, W.; Eriksson, A.S.; Schedin-Weiss, S. Heparin enhances the inhibition of factor Xa by protein C inhibitor in the presence but not in the absence of Ca2+ (2009), Biochemistry, 48, 1094-1098.
[Joo 2009] Joo, S.S.; Won, T.J.; Kim, J.S.; Yoo, Y.M.; Tak, E.S.; Park, S.Y.; Park, H.Y.; Hwang, K.W.; Park, S.C.; Lee, D.I. Inhibition of coagulation activation and inflammation by a novel Factor Xa inhibitor synthesized from the earthworm Eisenia andrei (2009), Biol. Pharm. Bull., 32, 253-258.
[Qiao 2008] Qiao, J.X.; Cheney, D.L.; Alexander, R.S.; Smallwood, A.M.; King, S.R.; He, K.; Rendina, A.R.; Luettgen, J.M.; Knabb, R.M.; Wexler, R.R.; Lam, P.Y. Achieving structural diversity using the perpendicular conformation of alpha-substituted phenylcyclopropanes to mimic the bioactive conformation of ortho-substituted biphenyl P4 moieties: discovery of novel, highly potent inhibitors of Factor Xa (2008), Bioorg. Med. Chem. Lett., 18, 4118-4123.
[Nagata 2008] Nagata, T.; Nagamochi, M.; Kobayashi, S.; Komoriya, S.; Yoshino, T.; Kanno, H. Stereoselective synthesis and biological evaluation of 3,4-diaminocyclohexanecarboxylic acid derivatives as factor Xa inhibitors (2008), Bioorg. Med. Chem. Lett., 18, 4587-4592.
[Qiao 2009] Qiao, J.X.; King, S.R.; He, K.; Wong, P.C.; Rendina, A.R.; Luettgen, J.M.; Xin, B.; Knabb, R.M.; Wexler, R.R.; Lam, P.Y. Highly efficacious factor Xa inhibitors containing alpha-substituted phenylcycloalkyl P4 moieties (2009), Bioorg. Med. Chem. Lett., 19, 462-468.
[Imaeda 2008a] Imaeda, Y.; Kawamoto, T.; Tobisu, M.; Konishi, N.; Hiroe, K.; Kawamura, M.; Tanaka, T.; Kubo, K. Discovery of piperazinylimidazo[1,2-a]pyridines as novel S4 binding elements for orally active factor Xa inhibitors (2008), Bioorg. Med. Chem., 16, 3125-3140.
[Nagata 2009] Nagata, T.; Yoshino, T.; Haginoya, N.; Yoshikawa, K.; Nagamochi, M.; Kobayashi, S.; Komoriya, S.; Yokomizo, A.; Muto, R.; Yamaguchi, M.; Osanai, K.; Suzuki, M.; Kanno, H. Discovery of N-[(1R,2S,5S)-2-{[(5-chloroindol-2-yl)carbonyl]amino}-5-(dimethylcarbamoyl)cyclohexyl]-5-methyl-4,5,6,7-tetrahydrothiazolo[5,4-c]pyridine-2-carboxamide hydrochloride: a novel, potent and orally active direct inhibitor of factor Xa (2009), Bioorg. Med. Chem., 17, 1193-1206.
[Chattopadhyay 2009] Chattopadhyay, R.; Iacob, R.; Sen, S.; Majumder, R.; Tomer, K.B.; Lentz, B.R. Functional and structural characterization of factor Xa dimer in solution (2009), Biophys. J., 96, 974-986.
[Coggin 2008] Coggin, M.H.; Srapionian, R.M.; Brecher, A.S.; Galoyan, A.A. Comparative effects of atrial polypeptide and neurohormone C on the interaction of factor Xa with antithrombin III (2008), Blood Coagul. Fibrinolysis, 19, 645-651.
[Majumder 2008] Majumder, R.; Quinn-Allen, M.A.; Kane, W.H.; Lentz, B.R. A phosphatidylserine binding site in factor Va C1 domain regulates both assembly and activity of the prothrombinase complex (2008), Blood, 112, 2795-2802.
[Lapikova 2008] Lapikova, E.S.; Drozd, N.N.; Tolstenkov, A.S.; Makarov, V.A.; Zvyagintseva, T.N.; Shevchenko, N.M.; Bakunina, I.U.; Besednova, N.N.; Kuznetsova, T.A. Inhibition of thrombin and factor Xa by Fucus evanescens fucoidan and its modified analogs (2008), Bull. Exp. Biol. Med., 146, 328-333.
[Noguchi 2008] Noguchi, T.; Tanaka, N.; Nishimata, T.; Goto, R.; Hayakawa, M.; Sugidachi, A.; Ogawa, T.; Asai, F.; Fujimoto, K. Cinnamyl derivatives: synthesis and factor Xa (FXa) inhibitory activities (2008), Chem. Pharm. Bull., 56, 758-770.
[Noguchi 2009] Noguchi, T.; Tanaka, N.; Nishimata, T.; Goto, R.; Hayakawa, M.; Sugidachi, A.; Ogawa, T.; Niitsu, Y.; Asai, F.; Ishizuka, T.; Fujimoto, K. Discovery of R-142086 as a factor Xa (FXa) inhibitor: syntheses and structure-activity relationships of cinnamyl derivatives (2009), Chem. Pharm. Bull., 57, 22-33.
[Bhattacharjee 2008] Bhattacharjee, G.; Ahamed, J.; Pawlinski, R.; Liu, C.; Mackman, N.; Ruf, W.; Edgington, T.S. Factor Xa binding to annexin 2 mediates signal transduction via protease-activated receptor 1 (2008), Circ. Res., 102, 457-464.
[Abel 2008] Abel, R.; Young, T.; Farid, R.; Berne, B.J.; Friesner, R.A. Role of the active-site solvent in the thermodynamics of factor Xa ligand binding (2008), J. Am. Chem. Soc., 130, 2817-2831.
[Hsu 2008] Hsu, H.J.; Tsai, K.C.; Sun, Y.K.; Chang, H.J.; Huang, Y.J.; Yu, H.M.; Lin, C.H.; Mao, S.S.; Yang, A.S. Factor Xa active site substrate specificity with substrate phage display and computational molecular modeling (2008), J. Biol. Chem., 283, 12343-12353.
[Toso 2008] Toso, R.; Zhu, H.; Camire, R.M. The conformational switch from the factor X zymogen to protease state mediates exosite expression and prothrombinase assembly (2008), J. Biol. Chem., 283, 18627-18635.
[Steen 2008] Steen, M.; Tran, S.; Autin, L.; Villoutreix, B.O.; Tholander, A.L.; Dahlbaeck, B. Mapping of the factor Xa binding site on factor Va by site-directed mutagenesis (2008), J. Biol. Chem., 283, 20805-20812.
[Huang 2008] Huang, X.; Swanson, R.; Broze, G.J.; Olson, S.T. Kinetic characterization of the protein Z-dependent protease inhibitor reaction with blood coagulation factor Xa (2008), J. Biol. Chem., 283, 29770-29783.
[Kamath 2008] Kamath, P.; Krishnaswamy, S. Fate of membrane-bound reactants and products during the activation of human prothrombin by prothrombinase (2008), J. Biol. Chem., 283, 30164-30173.
[Yegneswaran 2008] Yegneswaran, S.; Hackeng, T.M.; Dawson, P.E.; Griffin, J.H. The thrombin-sensitive region of protein S mediates phospholipid-dependent interaction with factor Xa (2008), J. Biol. Chem., 283, 33046-33052.
[Izaguirre 2009] Izaguirre, G.; Rezaie, A.R.; Olson, S.T. Engineering functional antithrombin exosites in alpha1-proteinase inhibitor that specifically promote the inhibition of factor Xa and factor IXa (2009), J. Biol. Chem., 284, 1550-1558.
[Abboud 2008] Abboud, M.A.; Needle, S.J.; Burns-Kurtis, C.L.; Valocik, R.E.; Koster, P.F.; Amour, A.J.; Chan, C.; Brown, D.; Chaudry, L.; Zhou, P.; Patikis, A.; Patel, C.; Pateman, A.J.; Young, R.J.; Watson, N.S.; Toomey, J.R. Antithrombotic potential of GW813893: a novel, orally active, active-site directed factor Xa inhibitor (2008), J. Cardiovasc. Pharmacol., 52, 66-71.
[Rohde 2008] Rohde, G. Determination of rivaroxaban - a novel, oral, direct Factor Xa inhibitor - in human plasma by high-performance liquid chromatography-tandem mass spectrometry (2008), J. Chromatogr. B, 872, 43-50.
[Imaeda 2008b] Imaeda, Y.; Kuroita, T.; Sakamoto, H.; Kawamoto, T.; Tobisu, M.; Konishi, N.; Hiroe, K.; Kawamura, M.; Tanaka, T.; Kubo, K. Discovery of imidazo[1,5-c]imidazol-3-ones: weakly basic, orally active factor Xa inhibitors (2008), J. Med. Chem., 51, 3422-3436.
[Furugohri 2008] Furugohri, T.; Isobe, K.; Honda, Y.; Kamisato-Matsumoto, C.; Sugiyama, N.; Nagahara, T.; Morishima, Y.; Shibano, T. DU-176b, a potent and orally active factor Xa inhibitor: in vitro and in vivo pharmacological profiles (2008), J. Thromb. Haemost., 6, 1542-1549.
[Wong 2008a] Wong, P.C.; Watson, C.A.; Crain, E.J. Arterial antithrombotic and bleeding time effects of apixaban, a direct factor Xa inhibitor, in combination with antiplatelet therapy in rabbits (2008), J. Thromb. Haemost., 6, 1736-1741.
[Mueller 2008] Mueller, J.; Freitag, D.; Mayer, G.; Poetzsch, B. Anticoagulant characteristics of HD1-22, a bivalent aptamer that specifically inhibits thrombin and prothrombinase (2008), J. Thromb. Haemost., 6, 2105-2112.
[Wong 2008b] Wong, P.C.; Crain, E.J.; Xin, B.; Wexler, R.R.; Lam, P.Y.; Pinto, D.J.; Luettgen, J.M.; Knabb, R.M. Apixaban, an oral, direct and highly selective factor Xa inhibitor: in vitro, antithrombotic and antihemostatic studies (2008), J. Thromb. Haemost., 6, 820-829.
[Bukys 2008] Bukys, M.A.; Orban, T.; Kim, P.Y.; Nesheim, M.E.; Kalafatis, M. The interaction of fragment 1 of prothrombin with the membrane surface is a prerequisite for optimum expression of factor Va cofactor activity within prothrombinase (2008), Thromb. Haemost., 99, 511-522.
[Borensztajn 2009] Borensztajn, K.; Bijlsma, M.F.; Reitsma, P.H.; Peppelenbosch, M.P.; Spek, C.A. Coagulation Factor Xa inhibits cancer cell migration via protease-activated receptor-1 activation (2009), Thromb. Res., 124, 219-225.
[Borensztajn 2008] Borensztajn, K.; Peppelenbosch, M.P.; Spek, C.A. Factor Xa: at the crossroads between coagulation and signaling in physiology and disease (2008), Trends Mol. Med., 14, 429-440.
[Rauch 2010] Rauch, U. Rivaroxaban - once daily, oral, direct factor Xa inhibition compared with vitamin K antagonism for prevention of stroke and embolism trial in atrial fibrillation: rationale and design of the ROCKET AF study (2010), Am. Heart J., 159, 340-347.e1.
[Batista 2010] Batista, I.F.; Ramos, O.H.; Ventura, J.S.; Junqueira-de-Azevedo, I.L.; Ho, P.L.; Chudzinski-Tavassi, A.M. A new factor Xa inhibitor from Amblyomma cajennense with a unique domain composition (2010), Arch. Biochem. Biophys., 493, 151-156.
[Perzborn 2010] Perzborn, E.; Roehrig, S.; Straub, A.; Kubitza, D.; Mueck, W.; Laux, V. Rivaroxaban: a new oral factor Xa inhibitor (2010), Arterioscler. Thromb. Vasc. Biol., 30, 376-381.
[Quan 2010] Quan, M.L.; Pinto, D.J.; Rossi, K.A.; Sheriff, S.; Alexander, R.S.; Amparo, E.; Kish, K.; Knabb, R.M.; Luettgen, J.M.; Morin, P.; Smallwood, A.; Woerner, F.J.; Wexler, R.R. Phenyltriazolinones as potent factor Xa inhibitors (2010), Bioorg. Med. Chem. Lett., 20, 1373-1377.
[Zikria 2009] Zikria, J.C.; Ansell, J. Oral anticoagulation with factor Xa and thrombin inhibitors: on the threshold of change (2009), Curr. Opin. Hematol., 16, 347-356.
[Lang 2009] Lang, D.; Freudenberger, C.; Weinz, C. In vitro metabolism of rivaroxaban, an oral, direct factor Xa inhibitor, in liver microsomes and hepatocytes of rats, dogs, and humans (2009), Drug Metab. Dispos., 37, 1046-1055.
[Weinz 2009] Weinz, C.; Schwarz, T.; Kubitza, D.; Mueck, W.; Lang, D. Metabolism and excretion of rivaroxaban, an oral, direct factor Xa inhibitor, in rats, dogs, and humans (2009), Drug Metab. Dispos., 37, 1056-1064.
[Wang 2010] Wang, L.; Zhang, D.; Raghavan, N.; Yao, M.; Ma, L.; Frost, C.E.; Frost, C.A.; Maxwell, B.D.; Chen, S.Y.; He, K.; Goosen, T.C.; Humphreys, W.G.; Grossman, S.J. In vitro assessment of metabolic drug-drug interaction potential of apixaban through cytochrome P450 phenotyping, inhibition, and induction studies (2010), Drug Metab. Dispos., 38, 448-458.
[de Candia 2009a] de Candia, M.; Lopopolo, G.; Altomare, C. Novel factor Xa inhibitors: a patent review (2009), Expert Opin. Ther. Pat., 19, 1535-1580.
[Gan 2009] Gan, W.; Deng, L.; Yang, C.; He, Q.; Hu, J.; Yin, H.; Jin, X.; Lu, C.; Wu, Y.; Peng, L. An anticoagulant peptide from the human hookworm, Ancylostoma duodenale that inhibits coagulation factors Xa and XIa (2009), FEBS Lett., 583, 1976-1980.
[Gettins 2009] Gettins, P.G.; Olson, S.T. Activation of antithrombin as a factor IXa and Xa inhibitor involves mitigation of repression rather than positive enhancement (2009), FEBS Lett., 583, 3397-3400.
[Perzborn 2009] Perzborn, E. Factor Xa inhibitors - new anticoagulants for secondary haemostasis (2009), Hamostaseologie, 29, 260-267.
[Imberti 2009] Imberti, D.; DallAsta, C.; Pierfranceschi, M.G. Oral factor Xa inhibitors for thromboprophylaxis in major orthopedic surgery: a review (2009), Intern. Emerg. Med., 4, 471-477.
[Bradford 2010] Bradford, H.N.; Micucci, J.A.; Krishnaswamy, S. Regulated cleavage of prothrombin by prothrombinase: repositioning a cleavage site reveals the unique kinetic behavior of the action of prothrombinase on its compound substrate (2010), J. Biol. Chem., 285, 328-338.
[Buddai 2010] Buddai, S.K.; Layzer, J.M.; Lu, G.; Rusconi, C.P.; Sullenger, B.A.; Monroe, D.M.; Krishnaswamy, S. An anticoagulant RNA aptamer that inhibits proteinase-cofactor interactions within prothrombinase (2010), J. Biol. Chem., 285, 5212-5223.
[Gomes 2010] Gomes, A.M.; Kozlowski, E.O.; Pomin, V.H.; de Barros, C.M.; Zaganeli, J.L.; Pavao, M.S. Unique extracellular matrix heparan sulfate from the bivalve Nodipecten nodosus (Linnaeus, 1758) safely inhibits arterial thrombosis after photochemically induced endothelial lesion (2010), J. Biol. Chem., 285, 7312-7323.
[Steffel 2009] Steffel, J.; Luescher, T.F. Novel anticoagulants in clinical development: focus on factor Xa and direct thrombin inhibitors (2009), J. Cardiovasc. Med., 10, 616-623.
[de Candia 2009b] de Candia, M.; Liantonio, F.; Carotti, A.; De Cristofaro, R.; Altomare, C. Fluorinated benzyloxyphenyl piperidine-4-carboxamides with dual function against thrombosis: inhibitors of factor Xa and platelet aggregation (2009), J. Med. Chem., 52, 1018-1028.
[Chandrasekaran 2009] Chandrasekaran, V.; Lee, C.J.; Lin, P.; Duke, R.E.; Pedersen, L.G. A computational modeling and molecular dynamics study of the Michaelis complex of human protein Z-dependent protease inhibitor (ZPI) and factor Xa (FXa) (2009), J. Mol. Model., 15, 897-911.